Usp15 (MGI:MGI:101857)
GO-CAM causal activity model. Organism: Mus musculus.

Annotated activities:
- Usp15 has cysteine-type deubiquitinase activity [direct assay: PMID 12532266]
- Usp15 has deubiquitinase activity; input Keap1; input Mdm2; occurs in bone marrow cell; occurs in cellular_component; part of protein deubiquitination [mutant phenotype: PMID 32101751]
- Usp15 acts causally upstream of or within regulation of intrinsic apoptotic signaling pathway in response to osmotic stress by p53 class mediator (occurs in hematopoietic stem cell) [mutant phenotype: PMID 32101751]